Possible Homo sapiens genes, matched automatically to the figure's text: IFNG, ESR1, NCOA7, EGR1, LDLR, PTPRO, CTSL

Caption: Multiple sclerosis pathway. IFN-γ signalling is activated by viral load and produced immune response; other pathways are thought to be involved in the significant gene response, however pathway names can be unrelated with MS at all. Gene ontologies can be highlighted just for those pathways were those genes have been identified.
Paper: Integrative analysis of Multiple Sclerosis using a systems biology approach. Karla Cervantes-Gracia, et al. Sci Rep. 2018;8:5633. PMC5884799, F8
Pathway figure: Multiple sclerosis pathway
